Organism: Actinobacillus succinogenes (strain ATCC 55618 / DSM 22257 / CCUG 43843 / 130Z)

Member: Bifunctional protein GlmU, gene glmU (Asuc_0547), UniProt A6VLS5, EC 2.7.7.23, 2.3.1.157
  alpha-D-glucosamine 1-phosphate + acetyl-CoA = N-acetyl-alpha-D-glucosamine 1-phosphate + CoA + H(+) [RHEA:13725]
  N-acetyl-alpha-D-glucosamine 1-phosphate + UTP + H(+) = UDP-N-acetyl-alpha-D-glucosamine + diphosphate [RHEA:13509]
  Cofactors: Mg(2+)
  Location: Cytoplasm
  Evidence for the pathway: by sequence model

Pathway: LPS lipid A biosynthesis (bacterial outer membrane biogenesis) in Actinobacillus succinogenes (strain ATCC 55618 / DSM 22257 / CCUG 43843 / 130Z).
